Pathway: pentose phosphate pathway
Organism: Alkaliphilus oremlandii (strain OhILAs) (Clostridium oremlandii (strain OhILAs))

Class: Carbohydrate degradation

Sub-pathway: D-glyceraldehyde 3-phosphate and beta-D-fructose 6-phosphate from D-ribose 5-phosphate and D-xylulose 5-phosphate (non-oxidative stage)
Step 2 of 3: Transaldolase, gene tal (Clos_2596), UniProt A8MJZ5, EC 2.2.1.2
  D-sedoheptulose 7-phosphate + D-glyceraldehyde 3-phosphate = D-erythrose 4-phosphate + beta-D-fructose 6-phosphate [RHEA:17053]
  Location: Cytoplasm
  Function: Transaldolase involved in the non-oxidative phase in the pentose phosphate pathway. Catalyzes the reversible conversion of sedoheptulose-7-phosphate and D-glyceraldehyde 3-phosphate into erythrose-4-phosphate and beta-D-fructose 6-phosphate. Transaldolase is important for the balance of metabolites in the pentose-phosphate pathway.
  Evidence for the pathway: by sequence model
